# PrpR regulon

Organism: Psychromonas ingrahamii 37
Source: RegPrecise 3
Regulator type: Transcription factor
Regulation mode: repressor
Size: 6 genes in 1 operons
Method: comparative genomics reconstruction; positions are relative to the first gene's start codon

Regulated operons:
- prpR-prpB-prpC-acnD-prpF-prpE. Sites: ATTGTCGACAAT at -44 (score 5.8); ATTGTAGACAAC at 18 (score 4.7). Genes: prpR (Ping_1870): Propionate catabolism operon transcriptional regulator of GntR family [predicted]; prpB (Ping_1869): Methylisocitrate lyase (EC 4.1.3.30); prpC (Ping_1868): 2-methylcitrate synthase (EC 2.3.3.5); acnD (Ping_1867): Aconitate hydratase, predicted 2-methylcitrate dehydratase FeS dependent (EC 4.2.1.79); prpF (Ping_1866): Aconitase accessory protein PrpF; prpE (Ping_1865): Propionyl-CoA synthetase (EC 6.2.1.17).

Biological process: Methylcitrate utilization
Effector: 2-methylcitrate
Regulator family: GntR/Others
Regulator locus tag: Ping_1870
Regulog: PrpR - Psychromonadaceae/Aeromonadales
